Regulator: PPP1R9A
Type: protein
Organism: Homo sapiens
Identifier: Q9ULJ8
Protein name: Neurabin-1

Targets:
PPP1R9A up-regulates F-actin_assembly (phenotype) (indirect). PMID 15996550
PPP1R9A up-regulates the activity of ARHGEF2 by binding. PMID 15996550